MNXR200266: reaction in the MetaNetX namespace

Reaction: acetyl-[CorC acyl-carrier protein] (MNXM1562674) + [CorL polyketide synthase]-intermediate IV (MNXM1562817) + H2O (WATER) = a holo [CorC acyl-carrier protein] (MNXM1562800) + [CorL polyketide synthase] intermediate V (MNXM1562819) + H(+) (MNXM1)
Mass and charge balanced.
Compounds:
- acetyl-[CorC acyl-carrier protein] (MNXM1562674; metacycM:Acetyl-CorC), C16H27N3O9PS*2, charge -1, SMILES [*]N[C@@H](COP(=O)([O-])OCC(C)(C)[C@@H](O)C(=O)NCCC(=O)NCCSC(C)=O)C([*])=O
- [CorL polyketide synthase]-intermediate IV (MNXM1562817; metacycM:CorL-Intermediate-IV), C27H43N3O10PS*2, charge -1, SMILES [*]N[C@@H](COP(=O)([O-])OCC(C)(C)[C@@H](O)C(=O)NCCC(=O)NCCSC(=O)CC(=O)CCC/C(C)=C/C/C=C/C)C([*])=O
- H2O (WATER; mnx:WATER), H2O, charge 0, SMILES [H]O[H]
- a holo [CorC acyl-carrier protein] (MNXM1562800; metacycM:CorC-ACP), C14H25N3O8PS*2, charge -1, SMILES [*]N[C@@H](COP(=O)([O-])OCC(C)(C)[C@@H](O)C(=O)NCCC(=O)NCCS)C([*])=O
- [CorL polyketide synthase] intermediate V (MNXM1562819; metacycM:CorL-Intermediate-V), C29H46N3O12PS*2, charge -2, SMILES [*]N[C@@H](COP(=O)([O-])OCC(C)(C)[C@@H](O)C(=O)NCCC(=O)NCCSC(=O)CC(O)(CCC/C(C)=C/C/C=C/C)CC(=O)[O-])C([*])=O
- H(+) (MNXM1; mnx:PROTON), H, charge 1, SMILES [H+]
EC numbers: 2.3.3.g

The same reaction in each source database:
- MetaCyc RXN-23760: acetyl-[CorC acyl-carrier protein] + [CorL polyketide synthase]-intermediate IV + H2O => [CorL polyketide synthase] intermediate V + a holo [CorC acyl-carrier protein] + H+
